PIK3CD (phosphoinositide-3-kinase, catalytic, delta polypeptide)
Signalling relations curated in SPIKE. Organism: Homo sapiens.

- Member of: PI3K - p110 (family)
- Upstream: MYC inhibits (-) PIK3CD by transcription regulation. MYC putative target genes [Zeller 2006, PMID 17093053]
- Interacts with: NCK1 [PMID 17474147]; ASCC2 (IP) [PMID 16169070]; TNPO2 (IP) [PMID 16169070]; RALY (IP) [PMID 16713569]; RRAS2 [PMID 19561613]; IRS2 [PMID 9113989]